Pathway: spermidine degradation
Organism: Oryza sativa subsp. japonica (Rice)

Class: Amine and polyamine degradation

Member: Polyamine oxidase 3, gene PAO3 (Os04g0623300), UniProt Q7X809, EC 1.5.3.-
  spermine + O2 + H2O = 3-aminopropanal + spermidine + H2O2 [RHEA:25804] PMID:21796433
  N(1)-acetylspermine + O2 + H2O = 3-acetamidopropanal + spermidine + H2O2 [RHEA:25800] PMID:21796433
  norspermine + O2 + H2O = norspermidine + 3-aminopropanal + H2O2 [RHEA:25816] PMID:21796433
  spermidine + O2 + H2O = 3-aminopropanal + putrescine + H2O2 [RHEA:25808] PMID:21796433
  thermospermine + O2 + H2O = 3-aminopropanal + spermidine + H2O2 [RHEA:57836] PMID:21796433
  Cofactors: FAD
  Location: Peroxisome
  Evidence for the pathway: curator inference
Member: Polyamine oxidase 7, gene PAO7 (Os09g0368500), UniProt Q0J290, EC 1.5.3.-
  spermine + O2 + H2O = 3-aminopropanal + spermidine + H2O2 [RHEA:25804] PMID:24634478
  N(1)-acetylspermine + O2 + H2O = 3-acetamidopropanal + spermidine + H2O2 [RHEA:25800] PMID:24634478
  norspermine + O2 + H2O = norspermidine + 3-aminopropanal + H2O2 [RHEA:25816] PMID:24634478
  spermidine + O2 + H2O = 3-aminopropanal + putrescine + H2O2 [RHEA:25808] PMID:24634478
  N(1)-acetylspermidine + O2 + H2O = 3-acetamidopropanal + putrescine + H2O2 [RHEA:25812] PMID:24634478
  thermospermine + O2 + H2O = 3-aminopropanal + spermidine + H2O2 [RHEA:57836] PMID:24634478
  Cofactors: FAD
  Location: Secreted, extracellular space, apoplast
  Evidence for the pathway: curator inference
